# Spiredine
KEGG compound C08711

## Properties
* Formula: C22H27NO3
* Exact mass: 353.1991
* Mol weight: 353.45

## Classification
* Phytochemical compounds > Alkaloids > Alkaloids derived by amination reactions > Terpenoid alkaloids

## Cross-references
* CAS: 60062-45-5
* PubChem: 10904
* KNApSAcK: C00001667
* NIKKAJI: J2.766.742B
